Fuc2NAc-PP-Undecaprenyl (cpd17098) in ModelSEED biochemistry

formula C63H103NO11P2, charge 0

Formed in:
- Undecaprenylphosphate + UDP-N-acetyl fucosamine <=> UMP + Fuc2NAc-PP-Undecaprenyl (rxn13833)
Consumed in:
- UDP-N-acetyl-D-mannosamine (2NAc(CH3C=NH)) acid + Fuc2NAc-PP-Undecaprenyl <=> UMP + Man(2NAc3NAc)A-(beta1,3)-Fuc2NAc-PP-Undecaprenyl (rxn13922)